A pathway in Mus musculus.

Interactions (the order is not curated; it follows the arrows of the diagram):
1. 439 is converted to 113 (dashed line)
2. 440 is converted to 439 (dashed line)
3. SSEA-4 antigen is converted to 113
4. SSEA-4 antigen is converted to 115
5. SSEA-4 antigen is converted to 114
6. 406 SSEA-4 isomer is converted to 114 (dashed line)
7. 135 is converted to 136 (dashed line)
8. 441 is converted to Type IV A antigen (dashed line)
9. SSEA-3 antigen is converted to 403 Globopentaosylceramide sulfate (dashed line)
10. SSEA-3 antigen is converted to SSEA-4 antigen (catalysed by St3gal family)
11. SSEA-3 antigen is converted to 406 SSEA-4 isomer (dashed line)
12. SSEA-3 antigen is converted to 135 (dashed line)
13. SSEA-3 antigen is converted to 441 (dashed line)
14. SSEA-3 antigen is converted to 442 (dashed line)
15. SSEA-3 antigen is converted to type IV H (catalysed by Fut2; Rhea 42045; EC:2.4.1.69)
16. SSEA-3 antigen is converted to Galbeta1-3(GlcNAcbeta1-6)GalNAcbeta1-3Galalpha1-4Galbeta1-4Glcbeta-Cer (catalysed by B6glcnacT family)
17. 442 is converted to Type IV B antigen (dashed line)
18. type IV H is converted to Type IV A antigen (catalysed by a3GalNAcT family)
19. type IV H is converted to Type IV B antigen (catalysed by a3GalT family)
20. Galbeta1-3(GlcNAcbeta1-6)GalNAcbeta1-3Galalpha1-4Galbeta1-4Glcbeta-Cer is converted to Galbeta1-3(Galbeta1-4GlcNAcbeta1-6)GalNAcbeta1-3Galalpha1-4Galbeta1-4Glcbeta-Cer (catalysed by B4galt family)
21. Galbeta1-3(GlcNAcbeta1-6)GalNAcbeta1-3Galalpha1-4Galbeta1-4Glcbeta-Cer is converted to 446 (dashed line)
22. Galbeta1-3(Galbeta1-4GlcNAcbeta1-6)GalNAcbeta1-3Galalpha1-4Galbeta1-4Glcbeta-Cer is converted to globo-Lex-9 (catalysed by a3fucT family)
23. 446 is converted to globo-Lex-9 (dashed line)
24. Globoside I GB4Cer is converted to 440 (dashed line)
25. Globoside I GB4Cer is converted to 137 (dashed line)
26. Globoside I GB4Cer is converted to Para-Forssman x3b
27. Globoside I GB4Cer is converted to SSEA-3 antigen (catalysed by B3galt5; Rhea 41997)
28. Globoside I GB4Cer is converted to GB3 (Rhea 48037)
29. Globoside I GB4Cer is converted to 438 (dashed line)
30. Globoside I GB4Cer is converted to Forssman antigen (catalysed by Gbgt1; Rhea 22165; EC:2.4.1.88)
31. Globoside I GB4Cer is converted to 436 (dashed line)
32. GB3 is converted to Globoside I GB4Cer (catalysed by B3galnt1; Rhea 22253)
33. GB3 is converted to 138 (dashed line)
34. GB3 is converted to 437 (dashed line)
35. GB3 is converted to 131 (dashed line)
36. GB3 is converted to 110
37. 437 is converted to 436 (dashed line)
38. 437 is converted to 141 (dashed line)
39. 437 is converted to 405 Sulfoglobotetraosylceramide (dashed line)
40. 437 is converted to 447 (dashed line)
41. 436 is converted to 414 (dashed line)
42. 436 is converted to 448 (dashed line)
43. 414 is converted to 139 Branched Forssman (dashed line)
44. 139 Branched Forssman is converted to 142 (dashed line)
45. 448 is converted to 139 Branched Forssman (dashed line)
46. 448 is converted to 450 (dashed line)
47. 450 is converted to 142 (dashed line)
48. 447 is converted to 448 (dashed line)
49. 447 is converted to 449 (dashed line)
50. 449 is converted to 450 (dashed line)
51. 110 is converted to 140 (dashed line)
52. 110 is converted to 132 (dashed line)
53. 110 is converted to 111
54. 111 is converted to 112
55. 111 is converted to 133 (dashed line)
56. 112 is converted to 143 (dashed line)
57. 143 is converted to 145 (dashed line)
58. 145 is converted to 146 (dashed line)
59. 133 is converted to 134 (dashed line)
60. 134 is converted to 144 (dashed line)
61. 438 is converted to Galbeta1-3(GlcNAcbeta1-6)GalNAcbeta1-3Galalpha1-4Galbeta1-4Glcbeta-Cer (dashed line)
62. 438 is converted to 443 (dashed line)
63. 438 is converted to 444 (dashed line)
64. 443 is converted to Galbeta1-3(Galbeta1-4GlcNAcbeta1-6)GalNAcbeta1-3Galalpha1-4Galbeta1-4Glcbeta-Cer (dashed line)
65. 443 is converted to 445 (dashed line)
66. 445 is converted to globo-Lex-9 (dashed line)
67. 444 is converted to 445 (dashed line)
68. 444 is converted to 446 (dashed line)
69. Forssman antigen is converted to 414 (dashed line)

Genes and proteins (4): Fut2, Gbgt1, B3galt5, B3galnt1

Metabolites: type IV H (LIPID MAPS LMSP0502AI00), 450 (LIPID MAPS LMSP0502BN00), Para-Forssman x3b (LIPID MAPS LMSP0502AD00), 414 (LIPID MAPS LMSP0502BB00), 443 (LIPID MAPS LMSP0502BG00), 405 Sulfoglobotetraosylceramide (LIPID MAPS LMSP0602AC00), 142 (LIPID MAPS LMSP0502AV00), 133, Type IV B antigen, 447 (LIPID MAPS LMSP0502BK00), 143, 438 (LIPID MAPS LMSP0502BD00), 136 (LIPID MAPS LMSP0601AG00), 449 (LIPID MAPS LMSP0502BM00), 113 (LIPID MAPS LMSP0601AC00), 446 (LIPID MAPS LMSP0502BJ00), 448 (LIPID MAPS LMSP0502BL00), 445 (LIPID MAPS LMSP0502BI00), Galbeta1-3(GlcNAcbeta1-6)GalNAcbeta1-3Galalpha1-4Galbeta1-4Glcbeta-Cer (LIPID MAPS LMSP0502AF00), 437, 442 (LIPID MAPS LMSP0502BF00), 138 (LIPID MAPS LMSP0502AS00), SSEA-4 antigen (LIPID MAPS LMSP0601AB00), 436 (LIPID MAPS LMSP0502BC00), 135 (LIPID MAPS LMSP0601AF00), Forssman antigen (LIPID MAPS LMSP0502AC00), 146, 110 (LIPID MAPS LMSP0502AL00), globo-Lex-9 (LIPID MAPS LMSP0502AH00), GB3 (LIPID MAPS LMSP0502AA00), 144, SSEA-3 antigen (LIPID MAPS LMSP0502AE00), 132 (LIPID MAPS LMSP0502AP00), 111 (LIPID MAPS LMSP0502AM00), 112, 137 (LIPID MAPS LMSP0601AH00), Galbeta1-3(Galbeta1-4GlcNAcbeta1-6)GalNAcbeta1-3Galalpha1-4Galbeta1-4Glcbeta-Cer (LIPID MAPS LMSP0502AG00), 439, 440, 441 (LIPID MAPS LMSP0502BE00), Globoside I GB4Cer (LIPID MAPS LMSP0502AB00), 140 (LIPID MAPS LMSP0502AU00), 114 (LIPID MAPS LMSP0601AD00), 406 SSEA-4 isomer (LIPID MAPS LMSP0601AI00), 444 (LIPID MAPS LMSP0502BH00), 403 Globopentaosylceramide sulfate (LIPID MAPS LMSP0602AB00), Type IV A antigen (LIPID MAPS LMSP0502AJ00), 141 (LIPID MAPS LMSP0502BA00), 131 (LIPID MAPS LMSP0502AO00), 115 (LIPID MAPS LMSP0601AE00), 145, 134, 139 Branched Forssman (LIPID MAPS LMSP0502AT00)

This is the pathway: Globo series sphingolipid metabolism
Organism: Mus musculus. WikiPathways WP5305.
Classified as: lipid metabolic pathway; globoside metabolic pathway

Globoseries sphingolipid biosynthesis taken from Sphingomap.
Solid conversion arrows are documented according to Sphingomap. Thicker lines are those reactions not found in Rhea.
Dotted conversions are hypothetical, either not occurring or undocumented (Sphingomap details all possible permutations of a pathway to the final glycolipid) p
Numbers are the sphingomap IDs, to be converted. 
Metabolites with a dotted box are hypothetical. These may or may not exist on the pathway to the final product as several different routes could occur.

Notes on components:
- type IV H: Sphingomap id 26
- globo-Lex-9: Sphingomap_id 25
- SSEA-3 antigen: sphingomap id 21
- Galbeta1-3(Galbeta1-4GlcNAcbeta1-6)GalNAcbeta1-3Galalpha1-4Galbeta1-4Glcbeta-Cer: sphingomap id 23
References:
- (2002) Handbook of Glycosyltransferases and Related Genes https://doi.org/10.1007/978-4-431-67877-9. DOI 10.1007/978-4-431-67877-9
- Merril AH Jr (2005) SphinGOMAP--a web-based biosynthetic pathway map of sphingolipids and glycosphingolipids. Glycobiology. PMID 15938018